Metabolic pathways of purine degradation in humans
Mutations Associated with Functional Disorder of Xanthine Oxidoreductase and Hereditary Xanthinuria in Humans. Kimiyoshi Ichida, et al. Int J Mol Sci. 2012;13(11):15475-15495. PMC3509653, F1

Metabolic pathways of purine degradation in humans. Xanthine oxidoreductase (XOR) catalyzes the transformations of hypoxanthine to xanthine and xanthine to uric acid. XOR-deficient patients secrete xanthine, which is formed from guanine. Accumulated hypoxanthine is mostly converted to inosine monophosphate (IMP) via the salvage pathway using 5-phospho-α-D-ribosyl 1-pyrophosphate (PRPP) as a co-substrate.

Possible Homo sapiens genes, matched automatically to the figure's text: NT5C2, MFAP1, WDTC1
